Organism: Homo sapiens
Source: DIANA-TarBase

Experimentally supported targets (52):
- AFF4 (ALF transcription elongation factor 4)
- BCLAF3 (BCLAF1 and THRAP3 family member 3)
- CHCHD7 (coiled-coil-helix-coiled-coil-helix domain containing 7)
- COQ9 (coenzyme Q9)
- CPEB4 (cytoplasmic polyadenylation element binding protein 4)
- CSNK2A1 (casein kinase 2 alpha 1)
- DDX47 (DEAD-box helicase 47)
- DNAAF9 (dynein axonemal assembly factor 9)
- EEF1AKMT3 (EEF1A lysine methyltransferase 3)
- ELF1 (E74 like ETS transcription factor 1)
- FGD4 (FYVE, RhoGEF and PH domain containing 4)
- FLVCR1 (FLVCR choline and heme transporter 1)
- GBF1 (golgi brefeldin A resistant guanine nucleotide exchange factor 1)
- GDI1 (GDP dissociation inhibitor 1)
- GOLM2 (golgi membrane protein 2)
- HERPUD1 (homocysteine inducible ER protein with ubiquitin like domain 1)
- HNRNPDL (heterogeneous nuclear ribonucleoprotein D like)
- HS2ST1 (heparan sulfate 2-O-sulfotransferase 1)
- ITGB1 (integrin subunit beta 1)
- KIF1A (kinesin family member 1A)
- KLF7 (KLF transcription factor 7)
- LGALS8 (galectin 8)
- MCFD2 (multiple coagulation factor deficiency 2, ER cargo receptor complex subunit)
- MED28 (mediator complex subunit 28)
- MEIS2 (Meis homeobox 2)
- MGP (matrix Gla protein)
- NUFIP2 (nuclear FMR1 interacting protein 2)
- PAGR1 (PAXIP1 associated glutamate rich protein 1)
- PAWR (pro-apoptotic WT1 regulator)
- PDPR (pyruvate dehydrogenase phosphatase regulatory subunit)
- PPM1K (protein phosphatase, Mg2+/Mn2+ dependent 1K)
- PRDX3 (peroxiredoxin 3)
- REEP3 (receptor accessory protein 3)
- RPS12 (ribosomal protein S12)
- SDAD1 (SDA1 domain containing 1)
- SEC11A (SEC11 homolog A, signal peptidase complex subunit)
- SETX (senataxin)
- SPTLC2 (serine palmitoyltransferase long chain base subunit 2)
- SYNE2 (spectrin repeat containing nuclear envelope protein 2)
- TMEM70 (transmembrane protein 70)
- TMF1 (TATA element modulatory factor 1)
- TNPO1 (transportin 1)
- U2AF1 (U2 small nuclear RNA auxiliary factor 1)
- USP22 (ubiquitin specific peptidase 22)
- USP25 (ubiquitin specific peptidase 25)
- WDR17 (WD repeat domain 17)
- WDR19 (WD repeat domain 19)
- WDR20 (WD repeat domain 20)
- YEATS2 (YEATS domain containing 2)
- YWHAG (tyrosine 3-monooxygenase/tryptophan 5-monooxygenase activation protein gamma)
- ZFP91 (ZFP91 zinc finger protein, atypical E3 ubiquitin ligase)
- ZMYM2 (zinc finger MYM-type containing 2)

microRNA: hsa-miR-4705
